# ARHGAP22 (Rho GTPase activating protein 22)

Organism: Homo sapiens
Source: PhosphoSitePlus regulatory sites

Modified sites with a known effect (3):
- S14 phosphorylation: RQARRARsKSLVMGE | function: molecular association, regulation | protein binding: 14-3-3 beta (induced) | PMID 22952583
- S16 phosphorylation: ARRARSKsLVMGEQS | function: molecular association, regulation | process: cell motility, induced | protein binding: 14-3-3 beta (induced) | PMID 21969604
- S395 phosphorylation: LPAHRTSsLDGAAVA | function: molecular association, regulation | process: cell motility, induced | protein binding: 14-3-3 beta (induced) | PMID 21969604

Protein type: GAP; GAP, Rac/Rho
UniProt: Q7Z5H3
